Pathway figure: Effect of PD-1 on T cell-mediated signaling pathways and metabolism
Paper: Effects of PD-1 Signaling on Immunometabolic Reprogramming. Vassiliki A. Boussiotis, et al. Immunometabolism. ;4(2):e220007. PMC8975241, F1
Candidate Homo sapiens genes, from OCR of the figure and alias matching: APC, ZAP70, LCK, FYN, NFATC1, CD28, MTOR, FAS, CPT1A, SMAD3
Candidate Mus musculus genes, from OCR of the figure and alias matching: Apc, Zap70, Lck, ras, Fyn, Nfatc1, Cd28, Mtor, Fas, Cpt1a, Smad3

Caption: (A) TCR stimulation induces NFATc1-mediated PD-1 upregulation. PD-1 is phosphorylated by TCR-proximal Src-family kinases Lck and Fyn and recruits SHP-2 phosphatase which downregulates TCR- and CD28-mediated signals thereby preventing induction of glycolysis by these pathways. (B) Besides, glycolysis, PD-1 inhibits amino acid transport and metabolism and promotes lipolysis and FAO by inducing expression of ATGL and CPT1A, respectively. PD-1 also enhances the TGF-β signaling through Smad3 activation, a pathway known to promote FAO, OXPHOS, and Treg differentiation.
